Pathway figure: Working hypothesis of the mechanism through which different miRNAs regulate the PTEN pathway, PI3K/AKT and STAT signalling in sperm
Paper: Small RNA sequencing of cryopreserved semen from single bull revealed altered miRNAs and piRNAs expression between High- and Low-motile sperm populations. E. Capra, et al. BMC Genomics. 2017;18:14. PMC5209821, Fig. 4
Possible Homo sapiens genes, matched automatically to the figure's text: PTEN, CASP3, PIM1, BCL2, GYS1, MYC, CDC25A, GYS2, PIAS3, JAK1, RAF1, MTOR

Caption: Working hypothesis of the mechanism through which different miRNAs regulate the PTEN pathway, PI3K/AKT and STAT signalling in sperm. Arrows indicate miRNA expression and (+) activation or (−) inhibition of the related pathway. At the bottom of the figure other miRNAs and related target genes involved in the pathway regulation are reported
